Organism: Acaryochloris marina (strain MBIC 11017)

Sub-pathway: glycine from L-serine
Step 1 of 1: Serine hydroxymethyltransferase, gene glyA (AM1_1938), UniProt B0CEI9, EC 2.1.2.1
  (6R)-5,10-methylene-5,6,7,8-tetrahydrofolate + glycine + H2O = (6S)-5,6,7,8-tetrahydrofolate + L-serine [RHEA:15481]
  Cofactors: pyridoxal 5'-phosphate
  Location: Cytoplasm
  Function: Catalyzes the reversible interconversion of serine and glycine with tetrahydrofolate (THF) serving as the one-carbon carrier. This reaction serves as the major source of one-carbon groups required for the biosynthesis of purines, thymidylate, methionine, and other important biomolecules. Also exhibits THF-independent aldolase activity toward beta-hydroxyamino acids, producing glycine and aldehydes, via a retro-aldol mechanism.
  Evidence for the pathway: by sequence model

Pathway: glycine biosynthesis (amino-acid biosynthesis) in Acaryochloris marina (strain MBIC 11017).
